Curated chemical-gene interactions, Comparative Toxicogenomics Database
Organism: Rattus norvegicus

Interactions in context:
- TACR1 protein results in increased susceptibility to the compound (PMID 16982039)

Effects on cell and tissue processes:
- Chlorpyrifos inhibits the reaction [the compound results in increased central nervous system control of baroreceptor feedback], in Cardiovascular System (PMID 29471072)
- Chlorpyrifos inhibits the reaction [[the compound results in increased central nervous system control of baroreceptor feedback] which results in increased negative regulation of blood pressure], in Cardiovascular System (PMID 29471072)
- Chlorpyrifos inhibits the reaction [[the compound results in increased central nervous system control of baroreceptor feedback] which results in increased negative regulation of heart rate], in Cardiovascular System (PMID 29471072)
- the compound results in increased central nervous system control of baroreceptor feedback, in Cardiovascular System (PMID 29471072)
- [the compound results in increased central nervous system control of baroreceptor feedback] which results in increased negative regulation of blood pressure, in Cardiovascular System (PMID 29471072)
- [the compound results in increased central nervous system control of baroreceptor feedback] which results in increased negative regulation of heart rate, in Cardiovascular System (PMID 29471072)

Compound: phenyl biguanide (MeSH C008846)
